Pathway: NAD(+) biosynthesis
Organism: Dictyostelium discoideum (Social amoeba)

Class: Cofactor biosynthesis

Sub-pathway: NAD(+) from deamido-NAD(+) (L-Gln route)
Step 1 of 1: Glutamine-dependent NAD(+) synthetase, gene nadsyn1, UniProt Q54ML1, EC 6.3.5.1
  deamido-NAD(+) + L-glutamine + ATP + H2O = L-glutamate + AMP + diphosphate + NAD(+) + H(+) [RHEA:24384]

Sub-pathway: nicotinate D-ribonucleotide from nicotinate
Step 1 of 1: Nicotinate phosphoribosyltransferase, gene naprt, UniProt Q55G10, EC 6.3.4.21
  5-phospho-alpha-D-ribose 1-diphosphate + nicotinate + ATP + H2O = nicotinate beta-D-ribonucleotide + ADP + phosphate + diphosphate [RHEA:36163]
  Cofactors: Mg(2+), Mn(2+)
  Evidence for the pathway: by similarity

Sub-pathway: quinolinate from L-kynurenine
Step 1 of 3: Kynurenine 3-monooxygenase, gene kmo, UniProt Q54RE8, EC 1.14.13.9
  L-kynurenine + NADPH + O2 + H(+) = 3-hydroxy-L-kynurenine + NADP(+) + H2O [RHEA:20545]
  Cofactors: FAD
  Location: Mitochondrion
  Function: Catalyzes the hydroxylation of L-kynurenine (L-Kyn) to form 3-hydroxy-L-kynurenine (L-3OHKyn). Required for synthesis of quinolinic acid.
  Evidence for the pathway: by sequence model
Step 2 of 3: Kynureninase, gene kynu, UniProt Q54Q04, EC 3.7.1.3
  L-kynurenine + H2O = anthranilate + L-alanine + H(+) [RHEA:16813]
  3-hydroxy-L-kynurenine + H2O = 3-hydroxyanthranilate + L-alanine + H(+) [RHEA:25143]
  Cofactors: pyridoxal 5'-phosphate
  Location: Cytoplasm
  Function: Catalyzes the cleavage of L-kynurenine (L-Kyn) and L-3-hydroxykynurenine (L-3OHKyn) into anthranilic acid (AA) and 3-hydroxyanthranilic acid (3-OHAA), respectively.
  Evidence for the pathway: by sequence model
Step 3 of 3: 3-hydroxyanthranilate 3,4-dioxygenase, gene haao, UniProt Q54S02, EC 1.13.11.6
  3-hydroxyanthranilate + O2 = (2Z,4Z)-2-amino-3-carboxymuconate 6-semialdehyde [RHEA:17953]
  Cofactors: Fe(2+)
  Location: Cytoplasm
  Evidence for the pathway: by sequence model

Sub-pathway: nicotinate D-ribonucleotide from quinolinate
Step 1 of 1: Nicotinate-nucleotide pyrophosphorylase [carboxylating], gene qprt, UniProt Q75JX0, EC 2.4.2.19
  nicotinate beta-D-ribonucleotide + CO2 + diphosphate = quinolinate + 5-phospho-alpha-D-ribose 1-diphosphate + 2 H(+) [RHEA:12733]
  Evidence for the pathway: by similarity
